Enzymes (part 2 of 31)
KEGG BRITE hierarchy ko01000

[1. Oxidoreductases]
      K12904 phpC; phosphonoacetaldehyde reductase [EC:1.1.1.309]
    1.1.1.310 (S)-sulfolactate dehydrogenase
      K16843 slcC; (S)-sulfolactate dehydrogenase [EC:1.1.1.310]
    1.1.1.311 (S)-1-phenylethanol dehydrogenase
      K14746 ped; (S)-1-phenylethanol dehydrogenase [EC:1.1.1.311]
    1.1.1.312 2-hydroxy-4-carboxymuconate semialdehyde hemiacetal dehydrogenase
      K10219 ligC; 2-hydroxy-4-carboxymuconate semialdehyde hemiacetal dehydrogenase [EC:1.1.1.312]
    1.1.1.313 sulfoacetaldehyde reductase (NADPH)
      K15373 isfD; sulfoacetaldehyde reductase [EC:1.1.1.313]
    1.1.1.315 11-cis-retinol dehydrogenase
      K00061 RDH5; 11-cis-retinol dehydrogenase / 3alpha-hydroxysteroid dehydrogenase [EC:1.1.1.315 1.1.1.-]
    1.1.1.316 L-galactose 1-dehydrogenase (NAD+)
      K17744 GalDH; L-galactose dehydrogenase [EC:1.1.1.316]
    1.1.1.317 perakine reductase
      K19639 PR; perakine reductase [EC:1.1.1.317]
    1.1.1.318 eugenol synthase
      K17055 EGS1; eugenol synthase [EC:1.1.1.318]
    1.1.1.319 isoeugenol synthase
      K17056 IGS1; isoeugenol synthase [EC:1.1.1.319]
    1.1.1.320 benzil reductase [(S)-benzoin forming]
      K16216 yueD; benzil reductase ((S)-benzoin forming) [EC:1.1.1.320]
    1.1.1.321 benzil reductase [(R)-benzoin forming]
    1.1.1.322 (-)-endo-fenchol dehydrogenase
    1.1.1.323 (+)-thujan-3-ol dehydrogenase
    1.1.1.324 8-hydroxygeraniol dehydrogenase
      K23232 10HGO; 8-hydroxygeraniol dehydrogenase [EC:1.1.1.324]
    1.1.1.325 sepiapterin reductase (L-threo-7,8-dihydrobiopterin-forming)
      K17745 spr1; sepiapterin reductase [EC:1.1.1.325]
    1.1.1.326 zerumbone synthase
      K21837 ZSD1; zerumbone synthase [EC:1.1.1.326]
    1.1.1.327 5-exo-hydroxycamphor dehydrogenase
      K19649 camD; 5-exo-hydroxycamphor dehydrogenase [EC:1.1.1.327]
    1.1.1.328 nicotine blue oxidoreductase
      K19190 nboR; nicotine blue oxidoreductase [EC:1.1.1.328]
    1.1.1.329 2-deoxy-scyllo-inosamine dehydrogenase
      K13548 neoA, kanK; 2-deoxy-scyllo-inosamine dehydrogenase [EC:1.1.1.329]
    1.1.1.330 very-long-chain 3-oxoacyl-CoA reductase
      K10251 HSD17B12, KAR, IFA38; 17beta-estradiol 17-dehydrogenase / very-long-chain 3-oxoacyl-CoA reductase [EC:1.1.1.62 1.1.1.330]
    1.1.1.331 secoisolariciresinol dehydrogenase
      K19650 SDH; secoisolariciresinol dehydrogenase [EC:1.1.1.331]
    1.1.1.332 chanoclavine-I dehydrogenase
      K17746 ChaDH; chanoclavine-I dehydrogenase [EC:1.1.1.332]
    1.1.1.333 decaprenylphospho-beta-D-erythro-pentofuranosid-2-ulose 2-reductase
      K16652 dprE2; decaprenylphospho-beta-D-erythro-pentofuranosid-2-ulose 2-reductase [EC:1.1.1.333]
    1.1.1.334 methylecgonone reductase
      K19651 MecgoR; methylecgonone reductase [EC:1.1.1.334]
    1.1.1.335 UDP-N-acetyl-2-amino-2-deoxyglucuronate dehydrogenase
      K13016 wbpB; UDP-N-acetyl-2-amino-2-deoxyglucuronate dehydrogenase [EC:1.1.1.335]
      K13020 wlbA, bplA; UDP-N-acetyl-2-amino-2-deoxyglucuronate dehydrogenase [EC:1.1.1.335]
    1.1.1.336 UDP-N-acetyl-D-mannosamine dehydrogenase
      K02472 wecC; UDP-N-acetyl-D-mannosaminuronic acid dehydrogenase [EC:1.1.1.336]
    1.1.1.337 L-2-hydroxycarboxylate dehydrogenase (NAD+)
      K05884 comC; L-2-hydroxycarboxylate dehydrogenase (NAD+) [EC:1.1.1.337]
    1.1.1.338 (2R)-3-sulfolactate dehydrogenase (NADP+)
      K16844 comC; (2R)-3-sulfolactate dehydrogenase (NADP+) [EC:1.1.1.338]
    1.1.1.339 dTDP-6-deoxy-L-talose 4-dehydrogenase (NAD+)
      K19180 tll; dTDP-6-deoxy-L-talose 4-dehydrogenase (NAD+) [EC:1.1.1.339]
    1.1.1.340 1-deoxy-11beta-hydroxypentalenate dehydrogenase
      K17747 ptlF; 1-deoxy-11beta-hydroxypentalenate dehydrogenase [EC:1.1.1.340]
    1.1.1.341 CDP-abequose synthase
      K12455 rfbJ; CDP-abequose synthase [EC:1.1.1.341]
      K19632 rfbJ; CDP-abequose synthase [EC:1.1.1.341]
    1.1.1.342 CDP-paratose synthase
      K12453 rfbS; CDP-paratose synthetase [EC:1.1.1.342]
    1.1.1.343 phosphogluconate dehydrogenase (NAD+-dependent, decarboxylating)
      K00033 PGD, gnd, gntZ; 6-phosphogluconate dehydrogenase [EC:1.1.1.44 1.1.1.343]
    1.1.1.344 dTDP-6-deoxy-L-talose 4-dehydrogenase [NAD(P)+]
      K19652 tal; dTDP-6-deoxy-L-talose 4-dehydrogenase [NAD(P)+] [EC:1.1.1.344]
    1.1.1.345 D-2-hydroxyacid dehydrogenase (NAD+)
    1.1.1.346 2,5-didehydrogluconate reductase (2-dehydro-L-gulonate-forming)
      K06221 dkgA; 2,5-diketo-D-gluconate reductase A [EC:1.1.1.346]
      K06222 dkgB; 2,5-diketo-D-gluconate reductase B [EC:1.1.1.346]
    1.1.1.347 geraniol dehydrogenase (NAD+)
      K19653 geoA; geraniol dehydrogenase (NAD+) [EC:1.1.1.347]
    1.1.1.348 (3R)-2'-hydroxyisoflavanone reductase
      K13265 VR; vestitone reductase [EC:1.1.1.348]
    1.1.1.349 norsolorinic acid ketoreductase
      K17644 AFLD, NOR-1; norsolorinic acid ketoreductase [EC:1.1.1.349]
    1.1.1.350 ureidoglycolate dehydrogenase (NAD+)
      K00073 allD; ureidoglycolate dehydrogenase (NAD+) [EC:1.1.1.350]
    1.1.1.351 phosphogluconate dehydrogenase [NAD(P)+-dependent, decarboxylating]
    1.1.1.352 5'-hydroxyaverantin dehydrogenase
      K17652 ADHA; 5'-hydroxyaverantin dehydrogenase [EC:1.1.1.352]
    1.1.1.353 versiconal hemiacetal acetate reductase
      K17647 VRDA; versiconal hemiacetal acetate reductase [EC:1.1.1.353]
    1.1.1.354 farnesol dehydrogenase (NAD+)
      K15891 FLDH; NAD+-dependent farnesol dehydrogenase [EC:1.1.1.354]
    1.1.1.355 2'-dehydrokanamycin reductase
      K20152 kanK, kacC; 2'-dehydrokanamycin reductase [EC:1.1.1.355]
    1.1.1.356 GDP-L-colitose synthase
      K21130 colC; GDP-L-colitose synthase [EC:1.1.1.356]
    1.1.1.357 3alpha-hydroxysteroid 3-dehydrogenase
      K00037 AKR1C4; 3alpha-hydroxysteroid 3-dehydrogenase / chlordecone reductase [EC:1.1.1.50 1.1.1.357 1.1.1.225]
      K00089 AKR1C2; 3alpha-hydroxysteroid 3-dehydrogenase [EC:1.1.1.213 1.1.1.357]
      K00212 AKR1C1; 20alpha/3alpha-hydroxysteroid dehydrogenase / dihydrodiol dehydrogenase [EC:1.1.1.149 1.1.1.357 1.3.1.20]
      K04119 AKR1C3; aldo-keto reductase family 1 member C3 [EC:1.1.1.51 1.1.1.188 1.1.1.213 1.1.1.357]
      K19811 hsdA; 3alpha-hydroxysteroid 3-dehydrogenase [EC:1.1.1.357]
    1.1.1.358 2-dehydropantolactone reductase
      K19654 CPR-C2; 2-dehydropantolactone reductase [EC:1.1.1.358]
    1.1.1.359 aldose 1-dehydrogenase [NAD(P)+]
      K18125 ssgdh; aldose 1-dehydrogenase [NAD(P)+] [EC:1.1.1.359]
    1.1.1.360 glucose/galactose 1-dehydrogenase
      K18124 gdh2, gdhA; glucose/galactose 1-dehydrogenase (NADP+) [EC:1.1.1.360]
    1.1.1.361 glucose-6-phosphate 3-dehydrogenase
      K18652 ntdC; glucose-6-phosphate 3-dehydrogenase [EC:1.1.1.361]
    1.1.1.362 aklaviketone reductase
      K15944 snoaF, dnrE, dauE, aknU; nogalaviketone/aklaviketone reductase [EC:1.1.1.- 1.1.1.362]
    1.1.1.363 glucose-6-phosphate dehydrogenase [NAD(P)+]
      K00036 G6PD, zwf; glucose-6-phosphate 1-dehydrogenase [EC:1.1.1.49 1.1.1.363]
    1.1.1.364 dTDP-4-dehydro-6-deoxy-alpha-D-gulose 4-ketoreductase
      K13313 tylD, gerKI, mydI; dTDP-4-dehydro-6-deoxy-alpha-D-gulose 4-ketoreductase [EC:1.1.1.364]
    1.1.1.365 D-galacturonate reductase
      K19634 gar1; D-galacturonate reductase [EC:1.1.1.365]
      K19642 GALUR; D-galacturonate reductase [EC:1.1.1.365]
    1.1.1.366 L-idonate 5-dehydrogenase (NAD+)
      K19635 E1.1.1.366; L-idonate 5-dehydrogenase [EC:1.1.1.366]
    1.1.1.367 UDP-2-acetamido-2,6-beta-L-arabino-hexul-4-ose reductase
      K19068 wbjC; UDP-2-acetamido-2,6-beta-L-arabino-hexul-4-ose reductase [EC:1.1.1.367]
    1.1.1.368 6-hydroxycyclohex-1-ene-1-carbonyl-CoA dehydrogenase
      K07538 had; 6-hydroxycyclohex-1-ene-1-carbonyl-CoA dehydrogenase [EC:1.1.1.368]
    1.1.1.369 D-chiro-inositol 1-dehydrogenase
      K00010 iolG; myo-inositol 2-dehydrogenase / D-chiro-inositol 1-dehydrogenase [EC:1.1.1.18 1.1.1.369]
    1.1.1.370 scyllo-inositol 2-dehydrogenase (NAD+)
      K16043 iolX; scyllo-inositol 2-dehydrogenase (NAD+) [EC:1.1.1.370]
    1.1.1.371 scyllo-inositol 2-dehydrogenase (NADP+)
      K16044 iolW; scyllo-inositol 2-dehydrogenase (NADP+) [EC:1.1.1.371]
    1.1.1.372 D/L-glyceraldehyde reductase
      K18107 GAAD; L-glyceraldehyde reductase [EC:1.1.1.372]
    1.1.1.373 sulfolactaldehyde 3-reductase
      K08318 yihU; 4-hydroxybutyrate dehydrogenase / sulfolactaldehyde 3-reductase [EC:1.1.1.61 1.1.1.373]
    1.1.1.374 UDP-N-acetylglucosamine 3-dehydrogenase
      K18855 E1.1.1.374; UDP-N-acetylglucosamine 3-dehydrogenase [EC:1.1.1.374]
    1.1.1.375 L-2-hydroxycarboxylate dehydrogenase [NAD(P)+]
    1.1.1.376 L-arabinose 1-dehydrogenase [NAD(P)+]
      K13873 araA; L-arabinose 1-dehydrogenase [EC:1.1.1.376]
      K19660 araDH; L-arabinose 1-dehydrogenase [NAD(P)+] [EC:1.1.1.376]
      K28892 K28892; D-galactose / L-arabinose 1-dehydrogenase (NADP) [EC:1.1.1.376]
    1.1.1.377 L-rhamnose 1-dehydrogenase (NADP+)
      K18337 LRA1; L-rhamnose 1-dehydrogenase [EC:1.1.1.378 1.1.1.377 1.1.1.173]
    1.1.1.378 L-rhamnose 1-dehydrogenase [NAD(P)+]
      K18337 LRA1; L-rhamnose 1-dehydrogenase [EC:1.1.1.378 1.1.1.377 1.1.1.173]
    1.1.1.379 (R)-mandelate dehydrogenase
    1.1.1.380 L-gulonate 5-dehydrogenase
      K08322 rspB; L-gulonate 5-dehydrogenase [EC:1.1.1.380]
    1.1.1.381 3-hydroxy acid dehydrogenase
      K16066 ydfG; 3-hydroxy acid dehydrogenase / malonic semialdehyde reductase [EC:1.1.1.381 1.1.1.-]
    1.1.1.382 ketol-acid reductoisomerase (NAD+)
    1.1.1.383 ketol-acid reductoisomerase [NAD(P)+]
    1.1.1.384 dTDP-3,4-didehydro-2,6-dideoxy-alpha-D-glucose 3-reductase
      K13327 spnN, oleW; dTDP-3,4-didehydro-2,6-dideoxy-alpha-D-glucose 3-reductase [EC:1.1.1.384]
    1.1.1.385 dihydroanticapsin dehydrogenase
      K19548 bacC; dihydroanticapsin dehydrogenase [EC:1.1.1.385]
    1.1.1.386 ipsdienol dehydrogenase
      K20142 IDOLDH; ipsdienol dehydrogenase [EC:1.1.1.386]
    1.1.1.387 L-serine 3-dehydrogenase (NAD+)
      K19711 E1.1.1.387; L-serine 3-dehydrogenase (NAD+) [EC:1.1.1.387]
    1.1.1.388 glucose-6-phosphate dehydrogenase (NAD+)
      K19243 azf; NAD+ dependent glucose-6-phosphate dehydrogenase [EC:1.1.1.388]
    1.1.1.389 2-dehydro-3-deoxy-L-galactonate 5-dehydrogenase
      K28749 E1.1.1.389; 2-dehydro-3-deoxy-L-galactonate 5-dehydrogenase [EC:1.1.1.389]
    1.1.1.390 sulfoquinovose 1-dehydrogenase
      K28631 E1.1.1.390; sulfoquinovose 1-dehydrogenase [EC:1.1.1.390]
    1.1.1.391 3beta-hydroxycholanate 3-dehydrogenase (NAD+)
      K22606 E1.1.1.391; 3beta-hydroxycholanate 3-dehydrogenase (NAD+) [EC:1.1.1.391]
    1.1.1.392 3alpha-hydroxycholanate dehydrogenase (NADP+)
      K22605 baiA; 3alpha-hydroxycholanate dehydrogenase (NADP+) [EC:1.1.1.392]
    1.1.1.393 3beta-hydroxycholanate 3-dehydrogenase (NADP+)
      K22607 E1.1.1.393; 3beta-hydroxycholanate 3-dehydrogenase (NADP+) [EC:1.1.1.393]
    1.1.1.394 aurachin B dehydrogenase
      K21271 auaH; aurachin B dehydrogenase [EC:1.1.1.394]
    1.1.1.395 3alpha-hydroxy bile acid-CoA-ester 3-dehydrogenase
      K15869 baiA; 3alpha-hydroxy bile acid-CoA-ester 3-dehydrogenase [EC:1.1.1.395]
    1.1.1.396 bacteriochlorophyllide a dehydrogenase
      K11337 bchC; bacteriochlorophyllide a dehydrogenase [EC:1.1.1.396]
    1.1.1.397 beta-methylindole-3-pyruvate reductase
      K20939 ind2; beta-methylindole-3-pyruvate reductase [EC:1.1.1.397]
    1.1.1.398 2-glutathionyl-2-methylbut-3-en-1-ol dehydrogenase
      K21101 isoH; 2-glutathionyl-2-methylbut-3-en-1-ol dehydrogenase [EC:1.1.1.398]
    1.1.1.399 2-oxoglutarate reductase
      K00058 serA, PHGDH; D-3-phosphoglycerate dehydrogenase / 2-oxoglutarate reductase [EC:1.1.1.95 1.1.1.399]
      K25634 hgdH; 2-oxoglutarate reductase [EC:1.1.1.399]
    1.1.1.400 2-methyl-1,2-propanediol dehydrogenase
      K20927 mpdB; 2-methyl-1,2-propanediol dehydrogenase [EC:1.1.1.400]
    1.1.1.401 2-dehydro-3-deoxy-L-rhamnonate dehydrogenase (NAD+)
      K21883 lra5; 2-dehydro-3-deoxy-L-rhamnonate dehydrogenase (NAD+) [EC:1.1.1.401]
    1.1.1.402 D-erythritol 1-phosphate dehydrogenase
      K21054 eryB; D-erythritol 1-phosphate dehydrogenase [EC:1.1.1.402]
    1.1.1.403 D-threitol dehydrogenase (NAD+)
      K20900 dthD; D-threitol dehydrogenase (NAD+) [EC:1.1.1.403]
    1.1.1.404 tetrachlorobenzoquinone reductase
      K21607 pcpD; tetrachlorobenzoquinone reductase [EC:1.1.1.404]
    1.1.1.405 ribitol-5-phosphate 2-dehydrogenase (NADP+)
      K05352 tarJ; ribitol-5-phosphate 2-dehydrogenase (NADP+) [EC:1.1.1.405]
      K21681 bcs1; ribitol-5-phosphate 2-dehydrogenase (NADP+) / D-ribitol-5-phosphate cytidylyltransferase [EC:1.1.1.405 2.7.7.40]
    1.1.1.406 galactitol 2-dehydrogenase (L-tagatose-forming)
      K21702 gatDH; galactitol 2-dehydrogenase (L-tagatose-forming) [EC:1.1.1.406]
    1.1.1.407 D-altritol 5-dehydrogenase
      K21616 znd; D-altritol 5-dehydrogenase [EC:1.1.1.407]
    1.1.1.408 4-phospho-D-threonate 3-dehydrogenase
      K22024 pdxA2; 4-phospho-D-threonate 3-dehydrogenase / 4-phospho-D-erythronate 3-dehydrogenase [EC:1.1.1.408 1.1.1.409]
    1.1.1.409 4-phospho-D-erythronate 3-dehydrogenase
      K22024 pdxA2; 4-phospho-D-threonate 3-dehydrogenase / 4-phospho-D-erythronate 3-dehydrogenase [EC:1.1.1.408 1.1.1.409]
    1.1.1.410 D-erythronate 2-dehydrogenase
      K22025 denD; D-erythronate 2-dehydrogenase [EC:1.1.1.410]
    1.1.1.411 L-threonate 2-dehydrogenase
      K08319 ltnD; L-threonate 2-dehydrogenase [EC:1.1.1.411]
    1.1.1.412 2-alkyl-3-oxoalkanoate reductase
      K22320 oleD; 2-alkyl-3-oxoalkanoate reductase [EC:1.1.1.412]
    1.1.1.413 A-factor type gamma-butyrolactone 1'-reductase (1S-forming)
      K22322 barS1; A-factor type gamma-butyrolactone 1'-reductase (1S-forming) [EC:1.1.1.413]
    1.1.1.414 L-galactonate 5-dehydrogenase
      K23005 lgaC; L-galactonate 5-dehydrogenase [EC:1.1.1.414]
      K23007 lgoD; L-galactonate 5-dehydrogenase [EC:1.1.1.414]
    1.1.1.415 noscapine synthase
      K22098 SDR1, NOS; noscapine synthase [EC:1.1.1.415]
    1.1.1.416 isopyridoxal dehydrogenase (5-pyridoxolactone-forming)
    1.1.1.417 3beta-hydroxysteroid-4beta-carboxylate 3-dehydrogenase (decarboxylating)
      K23557 sdmB; 3beta-hydroxysteroid-4beta-carboxylate 3-dehydrogenase (decarboxylating) [EC:1.1.1.417]
    1.1.1.418 plant 3beta-hydroxysteroid-4alpha-carboxylate 3-dehydrogenase (decarboxylating)
      K23558 3BETAHSDD; plant 3beta-hydroxysteroid-4alpha-carboxylate 3-dehydrogenase [EC:1.1.1.418]
    1.1.1.419 nepetalactol dehydrogenase
      K23990 NEPS1; nepetalactol dehydrogenase / (+)-cis,trans-nepetalactol synthase [EC:1.1.1.419 5.5.1.34]
    1.1.1.420 D-apiose dehydrogenase
      K23244 apsD; D-apiose dehydrogenase [EC:1.1.1.420]
    1.1.1.421 D-apionate oxidoisomerase
      K23245 apnO; D-apionate oxidoisomerase [EC:1.1.1.421]
    1.1.1.422 pseudoephedrine dehydrogenase
    1.1.1.423 (1R,2S)-ephedrine 1-dehydrogenase
    1.1.1.424 D-xylose 1-dehydrogenase (NADP+, D-xylono-1,4-lactone-forming)
      K24442 xacA; D-xylose 1-dehydrogenase (NADP+, D-xylono-1,4-lactone-forming) [EC:1.1.1.424]
    1.1.1.425 levoglucosan dehydrogenase
      K24995 E1.1.1.425; levoglucosan dehydrogenase [EC:1.1.1.425]
    1.1.1.426 UDP-N-acetyl-alpha-D-quinovosamine dehydrogenase
      K24310 wbpV, wreQ; UDP-N-acetyl-alpha-D-quinovosamine dehydrogenase [EC:1.1.1.426]
    1.1.1.427 D-arabinose 1-dehydrogenase (NADP+)
      K19590 araDH; D-arabinose 1-dehydrogenase (NADP+) [EC:1.1.1.427]
    1.1.1.428 4-methylthio 2-oxobutanoate reductase (NADH)
      K04496 CTBP; C-terminal binding protein [EC:1.1.1.428]
    1.1.1.429 (2S)-[(R)-hydroxy(phenyl)methyl]succinyl-CoA dehydrogenase
      K07547 bbsC; (2S)-[(R)-hydroxy(phenyl)methyl]-succinyl-CoA dehydrogenase BbsC subunit [EC:1.1.1.429]
      K07548 bbsD; (2S)-[(R)-hydroxy(phenyl)methyl]-succinyl-CoA dehydrogenase BbsD subunit [EC:1.1.1.429]
    1.1.1.430 D-xylose reductase (NADH)
      K17743 XYL1, XYRA; D-xylose reductase [EC:1.1.1.307 1.1.1.430 1.1.1.431]
    1.1.1.431 D-xylose reductase (NADPH)
      K17743 XYL1, XYRA; D-xylose reductase [EC:1.1.1.307 1.1.1.430 1.1.1.431]
      K26066 XYRB; D-xylose/L-arabinose reductase (NADPH) [EC:1.1.1.431 1.1.1.-]
    1.1.1.432 6-dehydroglucose reductase
      K26057 smoB, squF; 6-dehydroglucose reductase [EC:1.1.1.432]
    1.1.1.433 sulfoacetaldehyde reductase (NADH)
      K25985 sarD, tauF; sulfoacetaldehyde reductase (NADH) [EC:1.1.1.433]
    1.1.1.434 2-dehydro-3-deoxy-L-fuconate 4-dehydrogenase
      K18335 E1.1.1.434; 2-dehydro-3-deoxy-L-fuconate 4-dehydrogenase [EC:1.1.1.434]
    1.1.1.435 L-fucose dehydrogenase
      K18333 E1.1.1.435; L-fucose dehydrogenase [EC:1.1.1.435]
    1.1.1.436 lactate dehydrogenase (NAD+,ferredoxin)
      K26113 lctD; lactate dehydrogenase (NAD+,ferredoxin) subunit LctD [EC:1.1.1.436]
    1.1.1.437 5-dehydrofumagillol 5-reductase
      K22572 AF490; 5-dehydrofumagillol 5-reductase [EC:1.1.1.437]
    1.1.1.438 cis-4-hydroxycyclohexanecarboxylate dehydrogenase
      K27499 chcB2; cis-4-hydroxycyclohexanecarboxylate dehydrogenase [EC:1.1.1.438]
    1.1.1.439 17-dehydrostemmadenine reductase
      K27790 REDOX2; 17-dehydrostemmadenine reductase [EC:1.1.1.439]
    1.1.1.440 rhazimal reductase
      K27860 RHR; rhazimal reductase [EC:1.1.1.440]
    1.1.1.441 polyprenol dehydrogenase [NAD(P)H]
      K11170 DHRSX; polyprenol dehydrogenase [NAD(P)H] [EC:1.1.1.441]
    1.1.1.442 20beta-hydroxysteroid dehydrogenase
      K28758 desE; 20beta-hydroxysteroid dehydrogenase [EC:1.1.1.442]
    1.1.1.443 questin reductase
      K28759 gedF; questin reductase [EC:1.1.1.443]
    1.1.1.444 sulfofucose 1-dehydrogenase
      K28731 sfcH; sulfofucose 1-dehydrogenase [EC:1.1.1.444]
    1.1.1.445 L-galactose 1-dehydrogenase (NADP+)
      K23003 lgaA; L-galactose 1-dehydrogenase (NADP+) [EC:1.1.1.445]
    1.1.1.446 L-cysteinolate dehydrogenase
      K29130 claB, hpsN; L-cysteinolate dehydrogenase [EC:1.1.1.446]
  1.1.2 With a cytochrome as acceptor
    1.1.2.2 mannitol dehydrogenase (cytochrome)
    1.1.2.3 L-lactate dehydrogenase (cytochrome)
      K00101 CYB2, FCB2; L-lactate dehydrogenase (cytochrome) [EC:1.1.2.3]
    1.1.2.4 D-lactate dehydrogenase (cytochrome)
      K00102 LDHD, dld; D-lactate dehydrogenase (cytochrome) [EC:1.1.2.4]
    1.1.2.5 D-lactate dehydrogenase (cytochrome c-553)
    1.1.2.6 polyvinyl alcohol dehydrogenase (cytochrome)
      K05889 pvadh; polyvinyl alcohol dehydrogenase (cytochrome) [EC:1.1.2.6]
    1.1.2.7 methanol dehydrogenase (cytochrome c)
      K14028 mdh1, mxaF; methanol dehydrogenase (cytochrome c) subunit 1 [EC:1.1.2.7]
      K14029 mdh2, mxaI; methanol dehydrogenase (cytochrome c) subunit 2 [EC:1.1.2.7]
    1.1.2.8 alcohol dehydrogenase (cytochrome c)
      K00114 exaA; alcohol dehydrogenase (cytochrome c) [EC:1.1.2.8]
    1.1.2.9 1-butanol dehydrogenase (cytochrome c)
      K20936 bdh; 1-butanol dehydrogenase (cytochrome c) [EC:1.1.2.9]
    1.1.2.10 lanthanide-dependent methanol dehydrogenase
      K23995 xoxF; lanthanide-dependent methanol dehydrogenase [EC:1.1.2.10]
    1.1.2.11 glucoside 3-dehydrogenase (cytochrome c)
      K26059 gtd1; glucoside 3-dehydrogenase (cytochrome c) catalytic subunit [EC:1.1.2.11]
  1.1.3 With oxygen as acceptor
    1.1.3.2 L-lactate oxidase
      K10530 lctO; L-lactate oxidase [EC:1.1.3.2]
    1.1.3.4 glucose oxidase
      K28748 GOX; glucose oxidase [EC:1.1.3.4]
    1.1.3.5 hexose oxidase
      K21840 HOX; hexose oxidase [EC:1.1.3.5]
    1.1.3.6 cholesterol oxidase
      K03333 choD; cholesterol oxidase [EC:1.1.3.6]
    1.1.3.7 aryl-alcohol oxidase
    1.1.3.8 L-gulonolactone oxidase
      K00103 GULO; L-gulonolactone oxidase [EC:1.1.3.8]
    1.1.3.9 galactose oxidase
      K04618 GAOA; galactose oxidase [EC:1.1.3.9]
    1.1.3.10 pyranose oxidase
      K23272 P2OX; pyranose oxidase [EC:1.1.3.10]
    1.1.3.11 L-sorbose oxidase
    1.1.3.12 pyridoxine 4-oxidase
      K18607 pno; pyridoxine 4-oxidase [EC:1.1.3.12]
    1.1.3.13 alcohol oxidase
      K17066 MOX; alcohol oxidase [EC:1.1.3.13]
    1.1.3.14 catechol oxidase (dimerizing)
    1.1.3.15 (S)-2-hydroxy-acid oxidase
      K11517 HAO; (S)-2-hydroxy-acid oxidase [EC:1.1.3.15]
    1.1.3.16 ecdysone oxidase
      K10724 EO; ecdysone oxidase [EC:1.1.3.16]
    1.1.3.17 choline oxidase
      K17755 codA; choline oxidase [EC:1.1.3.17]
    1.1.3.18 secondary-alcohol oxidase
    1.1.3.19 4-hydroxymandelate oxidase (decarboxylating)
    1.1.3.20 long-chain-alcohol oxidase
      K17756 FAO3; long-chain-alcohol oxidase [EC:1.1.3.20]
    1.1.3.21 glycerol-3-phosphate oxidase
      K00105 glpO; alpha-glycerophosphate oxidase [EC:1.1.3.21]
      K28477 glpD; glycerol-3-phosphate oxidase [EC:1.1.3.21]
    1.1.3.23 thiamine oxidase
    1.1.3.27 hydroxyphytanate oxidase
    1.1.3.28 nucleoside oxidase
    1.1.3.29 N-acylhexosamine oxidase
      K26080 E1.1.3.29; N-acylhexosamine oxidase [EC:1.1.3.29]
    1.1.3.30 polyvinyl-alcohol oxidase
    1.1.3.37 D-arabinono-1,4-lactone oxidase
      K00107 ALO; D-arabinono-1,4-lactone oxidase [EC:1.1.3.37]
    1.1.3.38 vanillyl-alcohol oxidase
      K20153 VAOA; vanillyl-alcohol oxidase [EC:1.1.3.38]
    1.1.3.39 nucleoside oxidase (H2O2-forming)
    1.1.3.40 D-mannitol oxidase
    1.1.3.41 alditol oxidase
      K00594 xyoA, aldO; alditol oxidase [EC:1.1.3.41]
    1.1.3.42 prosolanapyrone-II oxidase
      K20550 SOL5; prosolanapyrone-II oxidase / prosolanapyrone-III cycloisomerase [EC:1.1.3.42 5.5.1.20]
    1.1.3.43 paromamine 6'-oxidase
      K13552 btrQ; paromamine 6'-oxidase [EC:1.1.3.43]
      K20565 neoG, neoQ; paromamine 6'-oxidase / 6'''-hydroxyneomycin C oxidase [EC:1.1.3.43 1.1.3.44]
      K20566 kanI; paromamine 6'-oxidase / 2'-deamino-2'-hydroxyparomamine 6'-oxidase [EC:1.1.3.43 1.1.3.-]
      K20577 aprQ; paromamine/lividamine 6'-oxidase [EC:1.1.3.43 1.1.3.-]
    1.1.3.44 6'''-hydroxyneomycin C oxidase
      K20565 neoG, neoQ; paromamine 6'-oxidase / 6'''-hydroxyneomycin C oxidase [EC:1.1.3.43 1.1.3.44]
    1.1.3.45 aclacinomycin-N oxidase
      K15949 aknOx; aclacinomycin-N/aclacinomycin-A oxidase [EC:1.1.3.45 1.3.3.14]
    1.1.3.46 4-hydroxymandelate oxidase
      K16422 hmo, nocN; 4-hydroxymandelate oxidase [EC:1.1.3.46]
    1.1.3.47 5-(hydroxymethyl)furfural oxidase
      K16873 hmfH; 5-(hydroxymethyl)furfural/furfural oxidase [EC:1.1.3.47 1.1.3.-]
    1.1.3.48 3-deoxy-alpha-D-manno-octulosonate 8-oxidase
      K19714 kdnB; 3-deoxy-alpha-D-manno-octulosonate 8-oxidase [EC:1.1.3.48]
    1.1.3.49 (R)-mandelonitrile oxidase
      K21270 ChuaMOX; (R)-mandelonitrile oxidase [EC:1.1.3.49]
    1.1.3.50 C-glycoside oxidase
      K26081 carA; C-glycoside oxidase [EC:1.1.3.50]
  1.1.5 With a quinone or similar compound as acceptor
    1.1.5.2 glucose 1-dehydrogenase (PQQ, quinone)
      K00117 gcd; quinoprotein glucose dehydrogenase [EC:1.1.5.2]
    1.1.5.3 glycerol-3-phosphate dehydrogenase
      K00111 glpA, glpD; glycerol-3-phosphate dehydrogenase [EC:1.1.5.3]
      K00112 glpB; glycerol-3-phosphate dehydrogenase subunit B [EC:1.1.5.3]
    1.1.5.4 malate dehydrogenase (quinone)
      K00116 mqo; malate dehydrogenase (quinone) [EC:1.1.5.4]
    1.1.5.5 alcohol dehydrogenase (quinone)
      K22473 adhA; alcohol dehydrogenase (quinone), dehydrogenase subunit [EC:1.1.5.5]
      K22474 adhB; alcohol dehydrogenase (quinone), cytochrome c subunit [EC:1.1.5.5]
    1.1.5.7 cyclic alcohol dehydrogenase (quinone)
    1.1.5.8 quinate/shikimate dehydrogenase (quinone)
      K05358 quiA; quinate dehydrogenase (quinone) [EC:1.1.5.8]
    1.1.5.9 glucose 1-dehydrogenase (FAD, quinone)
      K00115 GLD; glucose 1-dehydrogenase (FAD, quinone) [EC:1.1.5.9]
      K19813 gdh; glucose dehydrogenase [EC:1.1.5.9]
    1.1.5.10 D-2-hydroxyacid dehydrogenase (quinone)
    1.1.5.11 1-butanol dehydrogenase (quinone)
      K20937 boh; 1-butanol dehydrogenase (quinone) [EC:1.1.5.11]
    1.1.5.12 D-lactate dehydrogenase (quinone)
      K03777 dld; D-lactate dehydrogenase (quinone) [EC:1.1.5.12]
    1.1.5.13 (S)-2-hydroxyglutarate dehydrogenase
      K15736 lhgO; (S)-2-hydroxyglutarate dehydrogenase [EC:1.1.5.13]
    1.1.5.14 fructose 5-dehydrogenase
      K23273 fdhL; fructose 5-dehydrogenase large subunit [EC:1.1.5.14]
      K23274 fdhS; fructose 5-dehydrogenase small subunit [EC:1.1.5.14]
    1.1.5.15 L-lactate dehydrogenase (quinone)
      K29125 lldD, lctD; L-lactate dehydrogenase (quinone) [EC:1.1.5.15]
  1.1.7 With an iron-sulfur protein as acceptor
    1.1.7.1 4-hydroxybenzoyl-CoA reductase
      K04107 hcrC, hbaB; 4-hydroxybenzoyl-CoA reductase subunit gamma [EC:1.1.7.1]
      K04108 hcrA, hbaC; 4-hydroxybenzoyl-CoA reductase subunit alpha [EC:1.1.7.1]
      K04109 hcrB, hbaD; 4-hydroxybenzoyl-CoA reductase subunit beta [EC:1.1.7.1]
  1.1.9 With a copper protein as acceptor
    1.1.9.1 alcohol dehydrogenase (azurin)
      K17760 qheDH, qbdA; quinohemoprotein ethanol dehydrogenase [EC:1.1.9.1]
  1.1.98 With other, known, physiological acceptors
    1.1.98.2 glucose-6-phosphate dehydrogenase (coenzyme-F420)
      K15510 fgd1; coenzyme F420-dependent glucose-6-phosphate dehydrogenase [EC:1.1.98.2]
    1.1.98.3 decaprenylphospho-beta-D-ribofuranose 2-dehydrogenase
      K16653 dprE1; decaprenylphospho-beta-D-ribofuranose 2-oxidase [EC:1.1.98.3]
    1.1.98.4 F420H2:quinone oxidoreductase
      K22171 fqoA; F420H2:quinone oxidoreductase subunit A [EC:1.1.98.4]
      K22172 fqoBC; F420H2:quinone oxidoreductase subunit B/C [EC:1.1.98.4]
      K22173 fqoD; F420H2:quinone oxidoreductase subunit D [EC:1.1.98.4]
      K22174 fqoF; F420H2:quinone oxidoreductase subunit F [EC:1.1.98.4]
      K22175 fqoH; F420H2:quinone oxidoreductase subunit H [EC:1.1.98.4]
      K22176 fqoI; F420H2:quinone oxidoreductase subunit I [EC:1.1.98.4]
      K22177 fqoJ; F420H2:quinone oxidoreductase subunit J [EC:1.1.98.4]
      K22178 fqoK; F420H2:quinone oxidoreductase subunit K [EC:1.1.98.4]
      K22179 fqoL; F420H2:quinone oxidoreductase subunit L [EC:1.1.98.4]
      K22180 fqoM; F420H2:quinone oxidoreductase subunit M [EC:1.1.98.4]
      K22181 fqoN; F420H2:quinone oxidoreductase subunit N [EC:1.1.98.4]
    1.1.98.5 secondary-alcohol dehydrogenase (coenzyme-F420)
      K21835 adf; secondary-alcohol dehydrogenase (coenzyme-F420) [EC:1.1.98.5]
    1.1.98.6 ribonucleoside-triphosphate reductase (formate)
      K21636 nrdD; ribonucleoside-triphosphate reductase (formate) [EC:1.1.98.6]
      K26032 nrdD; Straboviridae anaerobic ribonucleoside-triphosphate reductase [EC:1.1.98.6]
    1.1.98.7 serine-type anaerobic sulfatase-maturating enzyme
      K24118 atsB, chuR, aslB; serine-type anaerobic sulfatase-maturating enzyme [EC:1.1.98.7]
  1.1.99 With unknown physiological acceptors
    1.1.99.1 choline dehydrogenase
      K00108 betA, CHDH; choline dehydrogenase [EC:1.1.99.1]
    1.1.99.2 L-2-hydroxyglutarate dehydrogenase
      K00109 L2HGDH; 2-hydroxyglutarate dehydrogenase [EC:1.1.99.2]
    1.1.99.3 gluconate 2-dehydrogenase (acceptor)
      K06150 E1.1.99.3; gluconate 2-dehydrogenase (acceptor) , cytochrome c subunit [EC:1.1.99.3]
      K06151 E1.1.99.3A; gluconate 2-dehydrogenase alpha chain [EC:1.1.99.3]
      K06152 E1.1.99.3G; gluconate 2-dehydrogenase gamma chain [EC:1.1.99.3]
    1.1.99.4 dehydrogluconate dehydrogenase
    1.1.99.6 D-lactate dehydrogenase (acceptor)
      K21836 dld; D-lactate dehydrogenase (acceptor) [EC:1.1.99.6]
    1.1.99.7 lactate---malate transhydrogenase
    1.1.99.9 pyridoxine 5-dehydrogenase
    1.1.99.12 sorbose dehydrogenase
    1.1.99.13 glucoside 3-dehydrogenase (acceptor)
    1.1.99.14 glycolate dehydrogenase
      K00104 glcD; glycolate dehydrogenase FAD-linked subunit [EC:1.1.99.14]
      K11472 glcE; glycolate dehydrogenase FAD-binding subunit [EC:1.1.99.14]
      K11473 glcF; glycolate dehydrogenase iron-sulfur subunit [EC:1.1.99.14]
    1.1.99.18 cellobiose dehydrogenase (acceptor)
      K19069 CDH; cellobiose dehydrogenase (acceptor) [EC:1.1.99.18]
    1.1.99.20 alkan-1-ol dehydrogenase (acceptor)
    1.1.99.21 D-sorbitol dehydrogenase (acceptor)
      K08261 sldA; D-sorbitol/glycerol dehydrogenase (acceptor) large subunit [EC:1.1.99.21 1.1.99.22]
      K28751 sldB; D-sorbitol/glycerol dehydrogenase (acceptor) small subunit [EC:1.1.99.21 1.1.99.22]
    1.1.99.22 glycerol dehydrogenase (acceptor)
      K08261 sldA; D-sorbitol/glycerol dehydrogenase (acceptor) large subunit [EC:1.1.99.21 1.1.99.22]
      K28751 sldB; D-sorbitol/glycerol dehydrogenase (acceptor) small subunit [EC:1.1.99.21 1.1.99.22]
    1.1.99.24 hydroxyacid-oxoacid transhydrogenase
      K11173 ADHFE1; hydroxyacid-oxoacid transhydrogenase [EC:1.1.99.24]
    1.1.99.26 3-hydroxycyclohexanone dehydrogenase
    1.1.99.27 (R)-pantolactone dehydrogenase (flavin)
    1.1.99.28 glucose-fructose oxidoreductase
      K00118 gfo; glucose-fructose oxidoreductase [EC:1.1.99.28]
    1.1.99.29 pyranose dehydrogenase (acceptor)
      K20154 PDH; pyranose dehydrogenase [EC:1.1.99.29]
    1.1.99.30 2-oxo-acid reductase
    1.1.99.31 (S)-mandelate dehydrogenase
      K15054 mdlB; (S)-mandelate dehydrogenase [EC:1.1.99.31]
    1.1.99.32 L-sorbose 1-dehydrogenase
      K29069 sdh; L-sorbose 1-dehydrogenase [EC:1.1.99.32]
    1.1.99.35 soluble quinoprotein glucose dehydrogenase
    1.1.99.36 alcohol dehydrogenase (nicotinoprotein)
      K00119 E1.1.99.36; alcohol dehydrogenase (nicotinoprotein) [EC:1.1.99.36]
    1.1.99.37 methanol dehydrogenase (nicotinoprotein)
      K17067 mdo; formaldehyde dismutase / methanol dehydrogenase [EC:1.2.98.1 1.1.99.37]
    1.1.99.38 2-deoxy-scyllo-inosamine dehydrogenase (AdoMet-dependent)
      K13549 btrN; 2-deoxy-scyllo-inosamine dehydrogenase (SAM-dependent) [EC:1.1.99.38]
    1.1.99.39 D-2-hydroxyglutarate dehydrogenase
      K18204 D2HGDH; D-2-hydroxyglutarate dehydrogenase [EC:1.1.99.39]
    1.1.99.40 (R)-2-hydroxyglutarate---pyruvate transhydrogenase
      K21618 DLD3; (R)-2-hydroxyglutarate---pyruvate transhydrogenase [EC:1.1.99.40]
    1.1.99.41 3-hydroxy-1,2-didehydro-2,3-dihydrotabersonine reductase
      K22323 T3R; 3-hydroxy-1,2-didehydro-2,3-dihydrotabersonine reductase [EC:1.1.99.41]
    1.1.99.42 4-pyridoxic acid dehydrogenase
      K18611 K18611; 4-pyridoxate dehydrogenase [EC:1.1.99.42]
1.2 Acting on the aldehyde or oxo group of donors
  1.2.1 With NAD+ or NADP+ as acceptor
    1.2.1.3 aldehyde dehydrogenase (NAD+)
      K00128 ALDH; aldehyde dehydrogenase (NAD+) [EC:1.2.1.3]
      K00149 ALDH9A1; aldehyde dehydrogenase family 9 member A1 [EC:1.2.1.47 1.2.1.3]
      K14085 ALDH7A1; aldehyde dehydrogenase family 7 member A1 [EC:1.2.1.31 1.2.1.8 1.2.1.3]
      K28615 adh; alcohol / (R,R)-butanediol / aldehyde dehydrogenase [EC:1.1.1.1 1.1.1.4 1.2.1.3]
    1.2.1.4 aldehyde dehydrogenase (NADP+)
      K14519 aldH; NADP-dependent aldehyde dehydrogenase [EC:1.2.1.4]
    1.2.1.5 aldehyde dehydrogenase [NAD(P)+]
      K00129 ALDH3; aldehyde dehydrogenase (NAD(P)+) [EC:1.2.1.5]
    1.2.1.7 benzaldehyde dehydrogenase (NADP+)
    1.2.1.8 betaine-aldehyde dehydrogenase
      K00130 betB, gbsA; betaine-aldehyde dehydrogenase [EC:1.2.1.8]
      K14085 ALDH7A1; aldehyde dehydrogenase family 7 member A1 [EC:1.2.1.31 1.2.1.8 1.2.1.3]
    1.2.1.9 glyceraldehyde-3-phosphate dehydrogenase (NADP+)
      K00131 gapN; glyceraldehyde-3-phosphate dehydrogenase (NADP+) [EC:1.2.1.9]
    1.2.1.10 acetaldehyde dehydrogenase (acetylating)
      K00132 E1.2.1.10; acetaldehyde dehydrogenase (acetylating) [EC:1.2.1.10]
      K04072 adhE; acetaldehyde dehydrogenase / alcohol dehydrogenase [EC:1.2.1.10 1.1.1.1]
      K04073 mhpF; acetaldehyde dehydrogenase [EC:1.2.1.10]
      K18366 bphJ, xylQ, nahO, tesF; acetaldehyde/propanal dehydrogenase [EC:1.2.1.10 1.2.1.87]
    1.2.1.11 aspartate-semialdehyde dehydrogenase
      K00133 asd; aspartate-semialdehyde dehydrogenase [EC:1.2.1.11]
    1.2.1.12 glyceraldehyde-3-phosphate dehydrogenase (phosphorylating)
      K00134 GAPDH, gapA; glyceraldehyde 3-phosphate dehydrogenase (phosphorylating) [EC:1.2.1.12]
      K10705 GAPDHS; glyceraldehyde-3-phosphate dehydrogenase (phosphorylating), spermatogenic [EC:1.2.1.12]
    1.2.1.13 glyceraldehyde-3-phosphate dehydrogenase (NADP+) (phosphorylating)
      K05298 GAPA; glyceraldehyde-3-phosphate dehydrogenase (NADP+) (phosphorylating) [EC:1.2.1.13]
    1.2.1.15 malonate-semialdehyde dehydrogenase
    1.2.1.16 succinate-semialdehyde dehydrogenase [NAD(P)+]
      K00135 gabD; succinate-semialdehyde dehydrogenase / glutarate-semialdehyde dehydrogenase [EC:1.2.1.16 1.2.1.79 1.2.1.20]
      K08324 sad; succinate-semialdehyde dehydrogenase [EC:1.2.1.16 1.2.1.24]
    1.2.1.17 glyoxylate dehydrogenase (acylating)
    1.2.1.18 malonate-semialdehyde dehydrogenase (acetylating)
      K00140 mmsA, iolA, ALDH6A1; malonate-semialdehyde dehydrogenase (acetylating) / methylmalonate-semialdehyde dehydrogenase [EC:1.2.1.18 1.2.1.27]
    1.2.1.19 aminobutyraldehyde dehydrogenase
      K00137 prr; aminobutyraldehyde dehydrogenase [EC:1.2.1.19]
    1.2.1.20 glutarate-semialdehyde dehydrogenase
      K00135 gabD; succinate-semialdehyde dehydrogenase / glutarate-semialdehyde dehydrogenase [EC:1.2.1.16 1.2.1.79 1.2.1.20]
    1.2.1.21 glycolaldehyde dehydrogenase
      K07248 aldA; lactaldehyde dehydrogenase / glycolaldehyde dehydrogenase [EC:1.2.1.22 1.2.1.21]
    1.2.1.22 lactaldehyde dehydrogenase
      K07248 aldA; lactaldehyde dehydrogenase / glycolaldehyde dehydrogenase [EC:1.2.1.22 1.2.1.21]
      K19266 E1.2.1.22; lactaldehyde dehydrogenase [EC:1.2.1.22]
    1.2.1.23 2-oxoaldehyde dehydrogenase (NAD+)
    1.2.1.24 succinate-semialdehyde dehydrogenase (NAD+)
      K00139 ALDH5A1; succinate-semialdehyde dehydrogenase [EC:1.2.1.24]
      K08324 sad; succinate-semialdehyde dehydrogenase [EC:1.2.1.16 1.2.1.24]
      K17761 SSADH; succinate-semialdehyde dehydrogenase, mitochondrial [EC:1.2.1.24]
    1.2.1.25 branched-chain alpha-keto acid dehydrogenase system
    1.2.1.26 2,5-dioxovalerate dehydrogenase
      K13877 aldH; 2,5-dioxopentanoate dehydrogenase [EC:1.2.1.26]
      K19588 dopDH; 2,5-dioxopentanoate dehydrogenase [EC:1.2.1.26]
    1.2.1.27 methylmalonate-semialdehyde dehydrogenase (CoA-acylating)
      K00140 mmsA, iolA, ALDH6A1; malonate-semialdehyde dehydrogenase (acetylating) / methylmalonate-semialdehyde dehydrogenase [EC:1.2.1.18 1.2.1.27]
    1.2.1.28 benzaldehyde dehydrogenase (NAD+)
      K00141 xylC; benzaldehyde dehydrogenase (NAD) [EC:1.2.1.28]
      K22417 AAO4; benzaldehyde dehydrogenase (NAD+) / indole-3-acetaldehyde oxidase [EC:1.2.1.28 1.2.3.7]
    1.2.1.29 aryl-aldehyde dehydrogenase
    1.2.1.30 carboxylate reductase (NADP+)
    1.2.1.31 L-aminoadipate-semialdehyde dehydrogenase
      K14085 ALDH7A1; aldehyde dehydrogenase family 7 member A1 [EC:1.2.1.31 1.2.1.8 1.2.1.3]
    1.2.1.32 aminomuconate-semialdehyde dehydrogenase
      K10217 dmpC, xylG, praB; aminomuconate-semialdehyde/2-hydroxymuconate-6-semialdehyde dehydrogenase [EC:1.2.1.32 1.2.1.85]
      K23234 ALDH8A1; aminomuconate-semialdehyde dehydrogenase [EC:1.2.1.32]
    1.2.1.33 (R)-dehydropantoate dehydrogenase
    1.2.1.36 retinal dehydrogenase
      K07249 ALDH1A; retinal dehydrogenase [EC:1.2.1.36]
    1.2.1.38 N-acetyl-gamma-glutamyl-phosphate reductase
      K00145 argC; N-acetyl-gamma-glutamyl-phosphate reductase [EC:1.2.1.38]
      K12659 ARG56; N-acetyl-gamma-glutamyl-phosphate reductase / acetylglutamate kinase [EC:1.2.1.38 2.7.2.8]
    1.2.1.39 phenylacetaldehyde dehydrogenase
      K00146 feaB, tynC; phenylacetaldehyde dehydrogenase [EC:1.2.1.39]
    1.2.1.41 glutamate-5-semialdehyde dehydrogenase
      K00147 proA; glutamate-5-semialdehyde dehydrogenase [EC:1.2.1.41]
      K12657 ALDH18A1, P5CS; delta-1-pyrroline-5-carboxylate synthetase [EC:2.7.2.11 1.2.1.41]
    1.2.1.42 hexadecanal dehydrogenase (acylating)
    1.2.1.44 cinnamoyl-CoA reductase
      K09753 CCR; cinnamoyl-CoA reductase [EC:1.2.1.44]
    1.2.1.46 formaldehyde dehydrogenase
      K00148 fdhA; glutathione-independent formaldehyde dehydrogenase [EC:1.2.1.46]
    1.2.1.47 4-trimethylammoniobutyraldehyde dehydrogenase
      K00149 ALDH9A1; aldehyde dehydrogenase family 9 member A1 [EC:1.2.1.47 1.2.1.3]
    1.2.1.48 long-chain-aldehyde dehydrogenase
    1.2.1.49 2-oxoaldehyde dehydrogenase (NADP+)
    1.2.1.50 long-chain acyl-protein thioester reductase
      K03400 luxC; long-chain-fatty-acyl-CoA reductase [EC:1.2.1.50]
    1.2.1.51 pyruvate dehydrogenase (NADP+)
      K21682 PNO; pyruvate dehydrogenase (NADP+) [EC:1.2.1.51]
    1.2.1.53 4-hydroxyphenylacetaldehyde dehydrogenase
    1.2.1.54 gamma-guanidinobutyraldehyde dehydrogenase
      K12254 kauB; 4-guanidinobutyraldehyde dehydrogenase / NAD-dependent aldehyde dehydrogenase [EC:1.2.1.54 1.2.1.-]
    1.2.1.57 butanal dehydrogenase
    1.2.1.58 phenylglyoxylate dehydrogenase (acylating)
      K18355 padG; phenylglyoxylate dehydrogenase alpha subunit [EC:1.2.1.58]
